Reaction: UDPgalactose + 5-Hydroxy-L-lysine <-> UDP + Procollagen 5-(D-galactosyloxy)-L-lysine (SABIO-RK)

Homo sapiens: procollagen galactosyltransferase (EC 2.4.1.50).
  - UDPgalactose + 5-Hydroxy-L-lysine => UDP + Procollagen 5-(D-galactosyloxy)-L-lysine; rate law Michaelis-Menten; recombinant; pH 7.4, 37 °C; Km(UDPgalactose) 3.353e-05 M
  - 5-Hydroxy-L-lysine + UDPgalactose => UDP + Procollagen 5-(D-galactosyloxy)-L-lysine; rate law Michaelis-Menten; recombinant; pH 7.4, 37 °C; Km(Procollagen 5-(D-galactosyloxy)-L-lysine) 13.6 mg/ml
  - 5-Hydroxy-L-lysine + UDPgalactose => UDP + Procollagen 5-(D-galactosyloxy)-L-lysine; rate law Michaelis-Menten; recombinant; pH 7.4, 37 °C; Km(Procollagen 5-(D-galactosyloxy)-L-lysine) 9.8 mg/ml